# HOXA9
Type: protein
Organism: Homo sapiens
Identifier: P31269
Protein name: Homeobox protein Hox-A9

Targets:
- HOXA9 down-regulates Differentiation (phenotype) (indirect). PMID 14701735
- HOXA9 up-regulates the activity of MEIS1 by binding. PMID 9343407
- HOXA9 increases the expression of IGF1 by transcriptional regulation (indirect). PMID 25252870
- HOXA9 increases the expression of MSI2 by transcriptional regulation (indirect). PMID 20805843
- HOXA9 increases the expression of MYCN by transcriptional regulation (indirect). PMID 21261500
- HOXA9 increases the expression of PIM1 by transcriptional regulation. PMID 17327400
- HOXA9 represses the expression of MEF2C by transcriptional regulation (indirect). PMID 21261500